Glycan: (Gal)4 (Glc)1 (GlcNAc)3 (Neu5Ac)1 (Cer)1
KEGG glycan G04168

## Properties
Mass: 1711.6 (Cer)
Composition: (Gal)4 (Glc)1 (GlcNAc)3 (Neu5Ac)1 (Cer)1

## Cross-references
CCSD
GlyTouCan: G37563FN
JCGGDB: JCGG-STR000906
